Monascus pigment biosynthetic gene cluster (FunBGCs FBGC00148)

Organism: Monascus purpureus CGMCC 3.19586
Core enzymes: NR-PKS

Genes, in cluster order
- MPsGeQ (QGA67221.1): major facilitator superfamily transporter MPsGeQ
- MPsGeP (QGA67222.1): acetyltransferase MPsGeP
- MPsGeNO (QGA67223.1): FAD-dependent monooxygenase MPsGeNO
- MPsGeM (QGA67225.1): acyltransferase MPsGeM
- MPsGeL (QGA67226.1): hypothetical protein MPsGeL
- MPsGeK (QGA67227.1): fatty acid synthase subunit beta MPsGeK
- MPsGeJ (QGA67228.1): fatty acid synthase subunit alpha MPsGeJ
- MPsGeI (QGA67229.1): transcription factor MPsGeI
- MPsGeH (QGA67230.1): dehydrogenase MPsGeH
- MPsGeG (QGA67231.1): esterase MPsGeG
- MPsGeF (QGA67232.1): FAD-linked oxidoreductase MPsGeF
- MPsGeE (QGA67233.1): aldo-keto reductase MPsGeE
- MPsGeD (QGA67234.1): acetyltransferase MPsGeD
- MPsGeC (QGA67235.1): short-chain dehydrogenase/reductase MPsGeC
- MPsGeB (QGA67236.1): transcription factor MPsGeB
- MPsGeA (QGA67237.1): polyketide synthase MPsGeA

References: doi:10.1007/s11274-019-2711-0